Reaction: adenosine 5'-phosphosulfate (MNXM1103086) + Thioredoxin (MNXM741334) + H2O (WATER) = sulfite (MNXM726339) + AMP (MNXM728294) + trdox (MNXM729079)
Not balanced or not checked.
Compounds:
- adenosine 5'-phosphosulfate (MNXM1103086; chebi:58243), C10H12N5O10PS, charge -2, SMILES NC1=NC=NC2=C1N=CN2[C@@H]1O[C@H](COP(=O)([O-])OS(=O)(=O)[O-])[C@@H](O)[C@H]1O
- Thioredoxin (MNXM741334; keggC:C00342), C10H14N4O4S2*4, charge 0, SMILES [*]N[C@@H](CS)C(=O)N[C@@H]([*])C(=O)N[C@@H]([*])C(=O)N[C@@H](CS)C([*])=O
- H2O (WATER; mnx:WATER), H2O, charge 0, SMILES [H]O[H]
- sulfite (MNXM726339; chebi:17359), O3S, charge -2, SMILES O=S([O-])[O-]
- AMP (MNXM728294; chebi:456215), C10H12N5O7P, charge -2, SMILES NC1=NC=NC2=C1N=CN2[C@@H]1O[C@H](COP(=O)([O-])[O-])[C@@H](O)[C@H]1O
- trdox (MNXM729079; seedM:cpd11420), C10H13N4O4S2*4, charge 1, SMILES [*][NH2+][C@H]1CSSC[C@@H](C([*])=O)NC(=O)[C@H]([*])NC(=O)[C@H]([*])NC1=O

The same reaction in each source database:
- ModelSEED: H2O + APS + trdrd = AMP + Sulfite + trdox

Names: rbs_131

Source identifiers: ModelSEED rxn11051
MetaNetX MNXR153003
